7,8-didemethyl-8-hydroxy-5-deazariboflavin (cpd15839) in ModelSEED biochemistry

formula C16H17N3O7, charge 0, mass 363.0; SMILES O=c1nc2n(C[C@H](O)[C@H](O)[C@H](O)CO)c3cc(O)ccc3cc-2c(=O)[nH]1; InChIKey AUEILLWDYUBWCM-XQQFMLRXSA-N

Synonyms: 1-deoxy-1-(8-hydroxy-2,4-dioxo-2H-pyrimido[4,5-b]quinolin-3-id-10(4H)-yl)-D-ribitol; 7,8-didemethyl-8-hydroxy-5-deazariboflavin anion; 7,8-didemethyl-8-hydroxy-5-deazariboflavin-3-ide; CF-I; F0 (incorrect); FO; Fo (incorrect); cosynthetic factor I

KEGG C19154; MetaCyc CPD-7602; ChEBI 59904; BiGG ddhrb

Formed in:
- H2O + 2 NADP + p-hydroxyphenylpyruvate + 4--1-D-Ribitylamino-5-aminouracil => 2 NADPH + NH3 + 2 H+ + Oxalate + 7,8-didemethyl-8-hydroxy-5-deazariboflavin (rxn10499)
- H2O + 2 S-Adenosyl-L-methionine + p-hydroxyphenylpyruvate + 4--1-D-Ribitylamino-5-aminouracil => NH3 + 2 L-Methionine + 2 H+ + Oxalate + 2 5'-Deoxyadenosine + 7,8-didemethyl-8-hydroxy-5-deazariboflavin (rxn16233, EC 2.5.1.77)
- S-Adenosyl-L-methionine + 5-amino-5-(4-hydroxybenzyl)-6-(D-ribitylimino)-5,6-dihydrouracil => NH3 + L-Methionine + 5'-Deoxyadenosine + 7,8-didemethyl-8-hydroxy-5-deazariboflavin (rxn43368, EC 4.3.1.32)
Consumed in:
- 7,8-didemethyl-8-hydroxy-5-deazariboflavin + lactyl-(2)-diphospho-(5')-guanosine <=> H+ + GMP + coenzyme ferredoxin 420-0 (rxn10566)
- 7,8-didemethyl-8-hydroxy-5-deazariboflavin + lactyl-(2)-diphospho-(5')-guanosine <=> H+ + GMP + Coenzyme F420-0 (rxn16235, EC 2.7.8.28)
- 7,8-didemethyl-8-hydroxy-5-deazariboflavin + enolpyruvoyl-2-diphospho-5'-guanosine <=> H+ + GMP + dehydro coenzyme F420-0 (rxn49797)
- 7,8-didemethyl-8-hydroxy-5-deazariboflavin + 3-[(R)-glyceryl]-diphospho-5'-guanosine <=> H+ + GMP + oxidized 3PG-factor420-0 (rxn55467)